Lipoprotein biosynthesis (diacylglyceryl transfer) in Chloroherpeton thalassium (strain ATCC 35110 / GB-78)

Class: Protein modification

Member: Phosphatidylglycerol--prolipoprotein diacylglyceryl transferase, gene lgt (Ctha_1234), UniProt B3QZ04, EC 2.5.1.145
  L-cysteinyl-[prolipoprotein] + a 1,2-diacyl-sn-glycero-3-phospho-(1'-sn-glycerol) = an S-1,2-diacyl-sn-glyceryl-L-cysteinyl-[prolipoprotein] + sn-glycerol 1-phosphate + H(+) [RHEA:56712]
  Location: Cell inner membrane; Multi-pass membrane protein
  Function: Catalyzes the transfer of the diacylglyceryl group from phosphatidylglycerol to the sulfhydryl group of the N-terminal cysteine of a prolipoprotein, the first step in the formation of mature lipoproteins.
  Evidence for the pathway: by sequence model
